# C1Q-C1R-C1S complex

Organism: Homo sapiens
Source: CORUM
Cell line: in vitro
Purification: electron tomography
Reference: PMID 28104818

The complement system is an essential component within innate immunity involved in clearance of immune complexes and recognition, phagocytosis, and killing of invading pathogens. The C1 complex is a giant proteolytic enzyme of 774-kDa, which plays a leading role, because it is the first component in a proteolytic cascade initiated when complement is activated.

Subunits (5):
- C1QC (complement C1q C chain): Complement C1q subcomponent subunit C
- C1QB (complement C1q B chain): Complement C1q subcomponent subunit B
- C1S (complement C1s): Complement C1s subcomponent
- C1QA (complement C1q A chain): Complement C1q subcomponent subunit A
- C1R (complement C1r): Complement C1r subcomponent

Synonyms: C1 complex; C1 complex of complement
Functions: complement component C1 complex; complement activation
Drugs: Using enzyme activity assays, it was shown that nafamostat inhibits the activity of the C1R subunit of the C1 complex (PMID: 9544206). Using proliferation experiments in primary human B cells, it was shown that sutimlimab (BIVV009) inhibits the activity of the C1 complex (PMID: 30635392).
